NRG2 (SGD:S000000270)
Organism: Saccharomyces cerevisiae S288C
Type: Gene Ontology causal activity model

Annotated activities:
- NRG2 acts in negative regulation of transcription by RNA polymerase II (part of negative regulation of invasive growth in response to glucose limitation) [PMID 15466424]
- NRG2 acts in cell adhesion involved in single-species biofilm formation [PMID 12024013]
- NRG2 acts in negative regulation of pseudohyphal growth [PMID 12024013]
- NRG2 acts in negative regulation of transcription by RNA polymerase II [PMID 16278455]
- NRG2 has sequence-specific DNA binding [PMID 20802496]
- NRG2 has zinc ion binding [PMID 30358795]
Other statements:
- NRG2 (located in nucleus) [PMID 14562095]